A human network variation map (an asterisk marks a variant)

Members
EGF-EGFR-RAS-ERK signaling pathway (N00001): EGF -> EGFR -> GRB2 -> SOS -> RAS -> RAF -> MEK -> ERK -> CCND1
Mutation-activated KRAS/NRAS to ERK signaling pathway (N00012): (KRAS*,NRAS*) -> RAF -> MEK -> ERK -> CCND1
Mutation-activated BRAF to ERK signaling pathway (N00013): BRAF* -> MEK -> ERK
PTEN-PIP3-AKT signaling pathway (N00220): PTEN -| PIP3 -> AKT
Deleted PTEN to PI3K signaling pathway (N00051): PTEN* // PIP3 -> AKT
Mutation-inactivated PTEN to PI3K signaling pathway (N00052): PTEN* // PIP3 -> AKT
EGF-EGFR-RAS-PI3K signaling pathway (N00030): EGF -> EGFR -> GRB2 -> SOS -> RAS -> PI3K -> PIP3 -> AKT -| BAD
Mutation-activated KRAS/NRAS to PI3K signaling pathway (N00032): (KRAS*,NRAS*) -> PI3K -> PIP3 -> AKT -| BAD
MDM2-p21-Cell cycle G1/S (N00066): CDKN2A -| MDM2 -| TP53 => CDKN1A -| (CCND+CDK4/6) -> RB1 // E2F
Deleted p14(ARF) to p21-cell cycle G1/S (N00067): CDKN2A* // MDM2 -| TP53 => CDKN1A -| (CCND+CDK4/6) -> RB1 // E2F
Mutation-inactivated p14(ARF) to p21-cell cycle G1/S (N00076): CDKN2A* // MDM2 -| TP53 => CDKN1A -| (CCND+CDK4/6) -> RB1 // E2F
p16-Cell cycle G1/S (N00069): CDKN2A -| (CCND+CDK4/6) -> RB1 // E2F
Mutation-inactivated p16(INK4a) to p16-cell cycle G1/S (N00070): CDKN2A* // (CCND+CDK4/6) -> RB1 // E2F
Deleted p16(INK4a) to p16-cell cycle G1/S (N00071): CDKN2A* // (CCND+CDK4/6) -> RB1 // E2F
Mutation-activated CDK4 to cell cycle G1/S (N00073): (CCND+CDK4*) -> RB1 // E2F
Mutation-inactivated TP53 to transcription (N00115): TP53* // (CDKN1A,GADD45,BAX,BAK1,DDB2,POLK)

The map described above: Melanoma
KEGG network variation map nt06268, Homo sapiens
Category: Disease view; Cancer

Diseases
Melanoma (H00038)

Cross-references
PATH: hsa05218
